Caption: Proposed Pathophysiological Pathway for the ATAK ComplexAn allergic reaction, through the activation of inflammatory cells, initially prompts a Kounis syndrome phase with associated endogenous catecholamine, cytokines, and histamine release. The concomitant physical stress induced by systemic anaphylaxis and the administration of additional exogenous catecholamines to counteract the shock may serve as a trigger for Takotsubo cardiomyopathy. The combined effect of these 2 pathways could lead to the ATAK (adrenaline, Takotsubo cardiomyopathy, anaphylaxis, Kounis syndrome) complex
Paper: Adrenaline, Takotsubo Cardiomyopathy, Anaphylaxis, and Kounis Syndrome (ATAK) Complex. Kristian Galanti, et al. JACC Case Rep. 2026 Jun 17;31(24). PMC13309688, F0
Pathway figure: Proposed Pathophysiological Pathway for the ATAK ComplexAn allergic reaction, through the activation of inflammatory cells, initially prompts a Kounis syndrome phase with associated endogenous catecholamine, cytokines, and histamine release
